Organism: Mus musculus

Ligands in cell-cell communication lists:
[this receptor]: listed by CellChatDB v2, ConnectomeDB2025; PCDH signalling; cell-cell contact; PMID 35253643, 32694982, 20679223, 25171406, 27068704

Receptor: Pcdhga3